# GAP
Organism: Homo sapiens
Source: Adhesome, mainclass

Members (14):
AGAP2, ARHGAP24, ARHGAP26, ARHGAP32, ARHGAP35, ARHGAP5, ASAP1, ASAP2, ASAP3, DLC1, GIT1, GIT2, RASA1, STARD13